ANXA9, annexin A9 (Macaca mulatta)
==================================

Lipid-related gene in the LIPID MAPS Proteome Database (LMP013796). Gene ID 708704. UniProt F7E6S3.

Alternate names: annexin A9;
Map Location: chromosome:1
Similarity: Belongs to the annexin family.
Similarity: Contains 4 annexin repeats.
Similarity: Contains annexin repeats.
GO function: acetylcholine receptor activity (IEA); calcium ion binding (IEA); calcium-dependent phospholipid binding (IEA); phosphatidylserine binding (IEA)
GO process: single organismal cell-cell adhesion (IEA)
GO component: cell surface (IEA); cytosol (IEA); extracellular vesicular exosome (IEA)
Domains: Annexin; Annexin repeat, conserved site; Annexin, type XXXI; Annexin_repeat